Organism: Homo sapiens
Source: PhosphoSitePlus regulatory sites

Modified sites with a known effect (10):
- S480 phosphorylation: NTVWKQLsSSVTGLT | function: activity, induced | process: carcinogenesis, induced; cell motility, induced; signaling pathway regulation | note: activates CDC4 and RAC1 | PMID 31431460
- K556 ubiquitylation: LDEGDAQkTLQALQI | function: molecular association, regulation | protein binding: CDC42 (disrupted); RAC1 (disrupted); CDC42 (induced); RAC1 (induced) | note: K556KR compared to WT; 6KR mutant compared to WT | PMID 32094223
- K1155 ubiquitylation: AIVSSVDkIPYGMRF | domain RasGAP | function: molecular association, regulation | protein binding: CDC42 (induced); RAC1 (induced) | note: 6KR mutant compared to WT; no effect of K1155R or K1230R mutants on CDC42 or Rac binding | PMID 32094223
- K1230 ubiquitylation: RNLGSIAkMLQHAAS | domain RasGAP | function: protein stabilization; molecular association, regulation | process: cell motility, induced | protein binding: CDC42 (induced); RAC1 (induced) | note: 6KR mutant compared to WT; activates CDC42, glioma cell migration and invasion in vitro and in vivo,; no effect of K1155R or K1230R mutants on CDC42 or Rac binding | PMID 32094223; 36870986
- S1441 phosphorylation: TPDKMKKsKSVKEDS | function: molecular association, regulation | process: cytoskeletal reorganization; cell adhesion, inhibited | protein binding: RAC1 (disrupted) | PMID 15695813; 28739799
- S1443 phosphorylation: DKMKKSKsVKEDSNL | function: molecular association, regulation; protein conformation; phosphorylation | process: cytoskeletal reorganization; cell adhesion, inhibited; endocytosis, inhibited | protein binding: RAC1 (disrupted); CDC42 iso1 (disrupted); CDC42 (induced); RAC1 (induced); RAB27A (disrupted) | note: glucose-induced endocytosis | PMID 15355962; 15695813; 21349850; 27815503; 28739799; 31474712
- K1465 ubiquitylation: KIQTGLKkLTELGTV | domain RasGAP_C | function: activity, induced; molecular association, regulation | process: cell motility, induced | protein binding: CDC42 (induced); RAC1 (induced) | note: K165R, K175R mutant binding compared to WT, ubiquitination of the GRD likely blocks CDC42 binding; 6KR mutant compared to WT | PMID 32094223
- K1475 ubiquitylation: ELGTVDPkNKYQELI | domain RasGAP_C | function: activity, induced; molecular association, regulation | process: cell motility, induced | protein binding: CDC42 (induced); RAC1 (induced) | note: K165R, K175R mutant binding compared to WT, ubiquitination of the GRD likely blocks CDC42 binding; 6KR mutant compared to WT | PMID 32094223
- Y1510 phosphorylation: LVKLQQTyAALNSKA | domain RasGAP_C | function: activity, induced; phosphorylation | process: cell motility, inhibited | note: Akt activation | PMID 33087447
- K1528 ubiquitylation: GEQVDYYkSYIKTCL | domain RasGAP_C | function: molecular association, regulation | protein binding: CDC42 (induced); RAC1 (induced) | note: 6KR mutant compared to WT | PMID 32094223

Protein: IQGAP1 (IQ motif containing GTPase activating protein 1)
Protein type: GAP; GAP, Ras; Motility/polarity/chemotaxis
UniProt: P46940
